Pathway figure: Physical factors regulating lineage commitment of MSCs
Paper: Fate decision of mesenchymal stem cells: adipocytes or osteoblasts?. Q Chen, et al. Cell Death Differ. 2016 Jul;23(7):1128-1139. PMC4946886, F4
Automatic matches of the figure's words to Homo sapiens gene names (unchecked): AKT1, MAPK11, ROCK2, PTK2, AKT2, MAPK14, RUNX2, AKT3, MAPK1, ROCK1, DLK1, MAPK3, RHOA, MAPK13, MAPK12

Caption: Physical factors regulating lineage commitment of MSCs. MSCs physically interact with various components in the tissue microenvironment in vivo. The physical factors including cell shape, external mechanical forces, extracellular matrix, and geometric structures are involved in stem cell fate decision. By regulating RhoA-ROCK signaling pathway, spread cells tend to differentiate into osteoblasts while round cells tend to become adipocytes (a). Different physical forces can also direct MSCs to differentiate into different lineages via controlling myosin II activity (b). Meanwhile, components of extracellular matrix, such as osteopontin and fibronectin, can regulate the adipo-osteogenic balance of MSCs through binding to integrin receptors (c). In addition, geometric cues such as nanoscale changes can also effectively dictate the differentiation of MSCs (d)
